Causal activity model. Organism: Mus musculus.

1. activity of Eva1a [mutant phenotype: PMID 28151473]
   occurs in: heart [PMID 28151473]
   is causally upstream of or within apoptotic process [mutant phenotype: PMID 28151473]

2. activity of Eva1a [mutant phenotype: PMID 28151473]
   occurs in: heart [PMID 28151473]
   is causally upstream of or within connective tissue replacement [mutant phenotype: PMID 28151473]

3. activity of Eva1a [mutant phenotype: PMID 28151473]
   is causally upstream of or within energy reserve metabolic process [mutant phenotype: PMID 28151473]

4. activity of Eva1a [mutant phenotype: PMID 28151473]
   is causally upstream of or within heart development [mutant phenotype: PMID 28151473]

5. activity of Eva1a [mutant phenotype: PMID 28151473]
   is causally upstream of or within autophagy [mutant phenotype: PMID 28151473]

6. activity of Eva1a [mutant phenotype: PMID 28151473]
   is causally upstream of or within TOR signaling [mutant phenotype: PMID 28151473]

7. activity of Eva1a [mutant phenotype: PMID 28151473]
   is causally upstream of or within post-embryonic development [mutant phenotype: PMID 28151473]

8. activity of Eva1a [mutant phenotype: PMID 28151473]
   is causally upstream of or within lung development [mutant phenotype: PMID 28151473]

9. activity of Eva1a [mutant phenotype: PMID 28151473]
   is causally upstream of or within cardiac left ventricle morphogenesis [mutant phenotype: PMID 28151473]

Gene products: Eva1a

Model: Eva1a mouse PMID:28151473